Pathway: 2-deoxy-D-ribose 1-phosphate degradation
Organism: Geobacillus sp. (strain WCH70)

Class: Carbohydrate degradation

Sub-pathway: D-glyceraldehyde 3-phosphate and acetaldehyde from 2-deoxy-alpha-D-ribose 1-phosphate
Step 2 of 2: Deoxyribose-phosphate aldolase, gene deoC (GWCH70_2432), UniProt C5D4T6, EC 4.1.2.4
  2-deoxy-D-ribose 5-phosphate = D-glyceraldehyde 3-phosphate + acetaldehyde [RHEA:12821]
  Location: Cytoplasm
  Evidence for the pathway: by sequence model
